MNXR196842: 2-phosphonomethylmalate synthase

Reaction: acetyl-CoA + 3-phosphonopyruvate + H2O = (R)-2-(phosphomethyl)malate + H(+) + CoA
Mass and charge balanced.
EC numbers: 2.3.3.19 (2-phosphonomethylmalate synthase)

The same reaction in each source database:
- MetaCyc RXN-15074: 3-phosphonopyruvate + acetyl-CoA + H2O => (R)-2-(phosphomethyl)malate + coenzyme A + H+
- ModelSEED rxn48545: H2O + Acetyl-CoA + 3-Phosphonopyruvate = CoA + H+ + (R)-2-(phosphomethyl)malate
